# Hercynine
KEGG compound C05575
Also called: Nalpha,Nalpha,Nalpha-Trimethyl-L-histidine

Properties:
  Formula: C9H16N3O2
  Exact mass: 198.1243
  Mol weight: 198.24

Reactions:
  L-Histidine + 3 S-Adenosyl-L-methionine + H+ <=> Hercynine + 3 S-Adenosyl-L-homocysteine (R01169, EC 2.1.1.44)
  S-Adenosyl-L-methionine + N,N-Dimethylhistidine <=> S-Adenosyl-L-homocysteine + Hercynine (R04436, EC 2.1.1.44)
  Ergothioneine <=> Hercynine (R04878)
  Hercynine + gamma-L-Glutamyl-L-cysteine + Oxygen <=> gamma-L-Glutamyl-S-(hercyn-2-yl)-L-cysteine S-oxide + H2O (R11013, EC 1.14.99.50)
  Hercynine + L-Cysteine + Oxygen <=> S-(Hercyn-2-yl)-L-cysteine S-oxide + H2O (R11014, EC 1.21.3.10)

Pathways:
  Histidine metabolism (map00340)
  Metabolic pathways (map01100)
  Biosynthesis of secondary metabolites (map01110)

Modules:
  Ergothioneine biosynthesis, fungi, histidine => ergothioneine (M01061)
  Ergothioneine biosynthesis, bacteria, histidine => ergothioneine (M01062)
  Ergothioneine anaerobic biosynthesis, histidine => ergothioneine (M01063)

Cross-references:
  CAS: 534-30-5
  PubChem: 7901
  ChEBI: 15781 168124 67049
  PDB-CCD: AVJ[PDBj]
